Pathway figure: Pyruvate synthesis pathway
Paper: Advancements in metabolic engineering: unlocking the potential of key organic acids for sustainable industrial applications. Tengfei Wang, et al. Front Bioeng Biotechnol. 2025;13(NA). PMC11933101, F1
Automatic matches of the figure's words to Homo sapiens gene names (unchecked): AR, XDH, XK

Caption: Pyruvate synthesis pathway. hxk, hexokinase; pfk, phosphofructokinase; ar, alcohol dehydrogenase; a2dh, aldehyde dehydrogenase; rk, kinase; xr, reductase; mdh, malate dehydrogenase; xk, xylulose kinase; mgs, methylglyoxal synthase; pyk, pyruvate kinase; ppc, pyruvate carboxylase; pck, phosphoenolpyruvate carboxykinase; pyc, pyruvate carboxylase; fumA/B/C, catalyzing the conversion of fumarate to malate; frdABCD, enzymes that reduce fumarate to succinate; mae, malic enzyme; ldhA, lactate dehydrogenase A; poxB, pyruvate oxidase; pdh, pyruvate dehydrogenase; sfcA, succinyl - CoA synthetase A; ackA, acetate kinase A; pta, phosphotransacetylase; adhE, aldehydedehydrogenase E
